# Temsavir
KEGG compound C21558
Also called: BMS-626529

## Properties
Formula: C24H23N7O4
Exact mass: 473.1812
Mol weight: 473.48

## Classification
Prodrugs [br08324.html]

## Comment
Same as: D10734

## Cross-references
CAS: 701213-36-7
PubChem: 336445196
PDB-CCD: 83J[PDBj]
